HECTD2 (Homo sapiens): relations recorded in Comparative Toxicogenomics Database
Gene-to-gene relations here were derived automatically, often by joining two papers through a shared chemical. They need not mean that one gene acts on the other.

HECTD2 has its expression controlled by TGFB1 [PMID 30165855].
HECTD2 is affected by 17beta-estradiol [PMID 30165855]; N(alpha)-methyl-L-tryptophan [PMID 31054353]; acrolein [PMID 32699268]; all-trans-retinoic acid [PMID 21934132]; alpha-pinene [PMID 32699268]; bortezomib [PMID 20977926]; cadmium atom [PMID 35301059]; clothianidin [PMID 29044138]; copper(II) sulfate [PMID 19549813]; doxorubicin [PMID 29803840]; irinotecan [PMID 18927307]; ozone [PMID 32699268]; perfluorooctane-1-sulfonic acid [PMID 27153767]; pyrimidifen [PMID 33512557]; quercetin [PMID 21632981]; quinolin-8-ol [PMID 21632981]; sunitinib [PMID 31533062]; thimerosal [PMID 27188386]; urethane [PMID 28818685]; valproic acid [PMID 23179753, 25979313, 27188386, 29154799]; volatile organic compound [PMID 32699268].